EC 1.16.3.1: ferroxidase (BRENDA) (part 2 of 6)
Reaction: 4 Fe(II) + 4 H+ + O2 = 4 Fe(III) + 2 H2O
Molecular weight in Homo sapiens: 160000 Da [Topham 1970, Frieden 1976, Ryden 1976]; 800000-2000000 Da (ferroxidase II, gel filtration) [Topham 1970]; 160000 Da (light scattering) [Nakagawa 1972]; 16000 Da (2 * 16000 + 2 * 35000, SDS-PAGE) [Frieden 1976]; 17000 Da (1 * 17000 + 1 * 59000) [Frieden 1976]; 24000 Da (1 * 24000 + 1 * 93000, cleaved by protease) [Frieden 1976]; 35000 Da (2 * 16000 + 2 * 35000, SDS-PAGE) [Frieden 1976]; 59000 Da (1 * 17000 + 1 * 59000) [Frieden 1976]; 93000 Da (1 * 24000 + 1 * 93000, cleaved by protease) [Frieden 1976]; 124000 Da (nonproteolyzed single-chain, sedimentation equilibrium) [Frieden 1976]; 132000 Da [Frieden 1976, Yang 1986, Arnaud 1988, Hilewicz-Grabska 1988, Musci 1990, Sato 1990, Hassett 1998]; 134000 Da (nonproteolyzed single-chain, sedimentation equilibrium) [Frieden 1976]; 150000 Da [Frieden 1976, Ryden 1976]; 15900 Da (2 * 15900 + 2 * 58900, SDS-PAGE) [McCombs 1976]; 16000 Da (2 * 16000 + 2 * 59000, SDS-PAGE) [McCombs 1976]; 58900 Da (2 * 15900 + 2 * 58900, SDS-PAGE) [McCombs 1976]; 59000 Da (2 * 16000 + 2 * 59000, SDS-PAGE) [McCombs 1976]; 100000-200000 Da (gel filtration) [McCombs 1976]; 129000 Da (determination of peptide chain length) [Ryden 1976]; 130000 Da [Ryden 1976, Calabrese 1981, Hilewicz-Grabska 1988, Bielli 2001]; 131000 Da (sedimentation equilibrium) [Ryden 1976]; 132000 Da (crystallographic investigation) [Ryden 1976]; 133000 Da [Ryden 1976, Disilvestro 1985]; 134000 Da (form I, meniscus depletion sedimentation equilibrium) [Ryden 1976]; 137000 Da (gel filtration) [Ryden 1976]; 155000 Da (sedimentation equilibrium) [Ryden 1976]; 18650 Da (1 * 18650 + 1 * 50000 + 1 * 70000, limited proteolysis) [Noyer 1980]; 50000 Da (1 * 18650 + 1 * 50000 + 1 * 70000, limited proteolysis) [Noyer 1980]; 70000 Da (1 * 18650 + 1 * 50000 + 1 * 70000, limited proteolysis) [Noyer 1980]; 132000 Da (amino acid sequence) [Noyer 1980]; 135000 Da (undegraded single-chain protein, gel filtration, analytical SDS-PAGE) [Noyer 1980]; 120000 Da [Calabrese 1981]; 124000 Da [Calabrese 1981, Disilvestro 1985]; 130000 Da (gel filtration, sedimentation equilibrium centrifugation) [Oosthuizen 1985]; 19000 Da (1 * 19000 + 1 * 50000 + 1 * 67000, limited proteolysis) [Arnaud 1988]; 19000 Da (1 * 19000 + 1 * 25000 + 1 * 26000 + 1 * 67000, SDS-PAGE) [Arnaud 1988]; 25000 Da (1 * 19000 + 1 * 25000 + 1 * 26000 + 1 * 67000, SDS-PAGE) [Arnaud 1988]; 26000 Da (1 * 19000 + 1 * 25000 + 1 * 26000 + 1 * 67000, SDS-PAGE) [Arnaud 1988]; 50000 Da (1 * 19000 + 1 * 50000 + 1 * 67000, limited proteolysis) [Arnaud 1988]
Molecular weight in Homo sapiens: 67000 Da (1 * 19000 + 1 * 50000 + 1 * 67000, limited proteolysis) [Arnaud 1988]; 67000 Da (1 * 19000 + 1 * 25000 + 1 * 26000 + 1 * 67000, SDS-PAGE) [Arnaud 1988]; 121000 Da (amino acid composition) [Hilewicz-Grabska 1988]; 115000 Da (human ceruloplasmin antibody reaction) [Sato 1990]; 135000 Da (human ceruloplasmin antibody reaction) [Sato 1990]; 200000 Da (human ceruloplasmin antibody reaction) [Sato 1990]; 85000 Da [Hassett 1998]; 120000 Da (recombinant ceruloplasmin) [Bielli 2001]; 85000 Da (holoceruloplasmin, SDS-PAGE) [Hellman 2002]; 135000 Da (apoprotein, SDS-PAGE) [Hellman 2002]; 130000 Da (x * 130000, SDS-PAGE) [Eum 2005]; 121000 Da (x * 129600, MALDI-TOF of recombinant glycoprotein, x * 143000, SDS-PAGE of recombinant protein, x * 121000, SDS-PAGE of PNGase F-treated protein) [Griffiths 2005]; 129600 Da (x * 129600, MALDI-TOF of recombinant glycoprotein, x * 143000, SDS-PAGE of recombinant protein, x * 121000, SDS-PAGE of PNGase F-treated protein) [Griffiths 2005]; 143000 Da (x * 129600, MALDI-TOF of recombinant glycoprotein, x * 143000, SDS-PAGE of recombinant protein, x * 121000, SDS-PAGE of PNGase F-treated protein) [Griffiths 2005]
pH optimum in Homo sapiens: 5-5.2 (schizophrenics) [Puzynski 1966]; 5.5-5.6 (normal persons) [Puzynski 1966]; 6.5 [Topham 1986]; 7 (assay at) [Masuda 2010, Cortes 2017]; 5.8 [Neselioglu 2017]; 5.7 (pH-optimum in phosphate buffer) [Osaki 1966]; 6.5 (pH-optimum in acetate buffer (0.2 M)) [Osaki 1966]
Temperature optimum in Homo sapiens: 25 °C (assay at) [Masuda 2010]
pH stability in Homo sapiens: 4.8-6.4 (above pH 5.8 activity progressively decreases) [Puzynski 1966]
Thermal stability in Homo sapiens: 65 °C (above irreversible denaturation process of the protein active site) [Sportelli 1985]
Storage in Homo sapiens: -20°C, A280:A610 ratio increases for several weeks on storage [Huber 1970a]; 4°C, ferroxidase II, purified enzyme is stable for at least 2 weeks [Topham 1970]; 4°C, 0.1 M Tris buffer, pH 8.0, decomposes into fragments when stored for 36-48 h [Frieden 1976]; -90°C, when frozen in dry ice and thawed, about 5% of the absorbance at 610 nm is lost, no change in the absorbance at 280 nm [Ryden 1976]; -20°C, 0.5 M phosphate buffer, pH 6.9, concentration of approximately 2.5% without noticeable loss of blue colour during 1 month [Noyer 1980]; -20°C, frozen in liquid nitrogen 0.2% enzyme solution in 0.015 M phosphate buffer, pH 6.9, containing 0.1 M NaCl loses its blue colour completely after 2 weeks storage [Noyer 1980]; 4°C, 0.2% enzyme solution in 0.015 M phosphate buffer, pH 6.9, containing 0.1 M NaCl: the A610/A280 ratio is reduced by approximately 10% in 1 month [Noyer 1980]; 4°C, purified enzyme sensitive to storage, no oxidase activity after 4 months [Oosthuizen 1985]
Crystal structure in Homo sapiens: small angel X-ray scattering analysis of the complex with lactoferrin. Ceruloplasmin forms a 1:1 complex with lactoferrin. Complex formation occurs without major conformational rearrangements of either protein [Sabatucci 2007]; purified recombinant H ferritin, 10 mg/ml protein in 10 mM Tris,HCl, pH 7.5, and 0.15 M NaCl, is mixed at equal volumes with crystallization solution containing 0.1 M BICINE-Na, pH 9.0, and 1.9-2.0 M MgCl2, 20°C, 1 week, X-ray diffraction structure determination and analysis at 1.52-1.97 A resolution [Masuda 2010]
Cloning in Homo sapiens: cDNA clones encoding human CP identified, CP gene mapped to human chromosome 3q21-25 by human-mouse somatic-cell-hybrid analysis [Yang 1986]; fully active recombinant human ceruloplasmin produced in the yeast Pichia pastoris [Bielli 2001]; gene sequencing and site-directed mutagenesis [Hellman 2002]; expressed in Escherichia coli [Bou-Abdallah 2008, Zarjou 2009]; expression of wild-type and mutant enzymes in Escherichia coli strain BL21(DE3) [Masuda 2010]; expressed in expressed in baby hamster kidney cells [Vashchenko 2012]
Purification in Homo sapiens: non-ceruloplasmin ferroxidase II [Topham 1970, Topham 1975]; recombinant ceruloplasmin, expressed in Pichia pastoris GS115 his4 [Bielli 2001]; after expression in baby hamster kidney cells [Griffiths 2005]; blood plasma ceruloplasmin was purified by DEAE-Sepharose chromatography [Gray 2009]; recombinant wild-type and mutant enzymes from Escherichia coli strain BL21(DE3) by heat treatment at 60°C for 10 min, followed by ammonium sulfate fractionation, anion exchange chromatography, and gel filtration [Masuda 2010]
Application in Homo sapiens: medicine (clinical interest relates to its critical role in the diagnosis of Wilson's disease in serum from patients, marked reduction in serum of patients) [Puzynski 1966, Frieden 1976, McCombs 1976, Gutteridge 1983, Sato 1990]; medicine (different forms of normal and pathological ceruloplasmins, increasing ceruloplasmin activity in the blood of schizophrenics) [Puzynski 1966]; medicine (clinical importance because of its role in iron and copper metabolism and transport) [Dooley 1981]; medicine (unusual antioxidant property of caeruloplasmin have important implications in vivo for conditions such as rheumatoid joint disease and Wilson's disease, where changes in copper homeostasis, caeruloplasmin and oxygen radicals are known to occur) [Gutteridge 1983]; medicine (homogenous ceruloplasmin with ferroxidase activity for the treatment of aplastic anemics, aplastic anemics have low levels of this enzyme, clinical trials have shown effective in 56% of cases) [Oosthuizen 1985]; medicine (mutations in human ceruloplasmin which result in a loss of activity, cause aceruloplasminemia, a neurodegenerative disease) [Vachette 2002]; medicine (production of monoclonal antibodies for use in diagnostic kits for ceruloplasmin related diseases) [Eum 2005]; medicine (serum ceruloplasmin concentrations of less than 0.20, of 0.14 and 0.10 g per l show positive predictive values of 48.3%, 100%, and 100%, respectively, for Wilson disease, and negative predictive values of 98.7%, 97.1%, and 91.9%, with measurement of ceruloplasmin concentration according to a nephelometric method, in ATP7B genotyped subjects. The diagnostic accuracy for Wilson disease using a serum ceruloplasmin concentration of 0.14 g per l as the local decision threshold is therefore better than using a threshold of 0.20 g per l) [Mak 2008]; medicine (in fluid from patients with Parkinson's disease, Alzheimer's disease, and Huntington's disease, a significantly decreased ferroxidase activity is found agreeing with findings of iron deposition in these entities, while free copper is found to be increased in cerebrospinal fluid and appears to be a good biomarker of Parkinson's disease. The sum of nitrites and nitrates as end products of nitric oxide are increased in the degenerative diseases Parkinson's disease, Alzheimer's disease, Huntington's disease and lateral amyotrophic sclerosis, and fluorescent lipoperoxidation products in three of them, excepting lateral amyotrophic sclerosis) [Boll 2008]
Application in Homo sapiens: medicine (study on children with Henoch-Schönlein purpura. Patients at active stage have significantly higher myeloperoxidase activity, higher ceruloplasmin and total oxidant values than the control. Patiens have significantly lower arylesterase activity and lower free thiol levels. Significantly positive correlations are found between total oxidant status and myeloperoxidase, and total oxidant status and ceruloplasmin at disease onset, whereas a negative correlation is found between myeloperoxidase and thiol during remission) [Ece 2007]; medicine (Serum transferrin, albuminumin and Zinc concentrations are lower in patients with chronic lymphocytic leukemia while serum alpha-1-acid glycoprotein, ceruloplasmin, copper concentrations, and ceruloplasmin oxidase activity are higher in chronic lymphocytic leukemia patients when compared with the control group. Serum ceruloplasmin level positively correlates with serum ceruloplasmin oxidase activity in patients from the early stage group and in patients with advanced stage) [Gundogdu 2007]
Names used in Homo sapiens: ferroxidase II [Topham 1970, Topham 1975]; non-ceruloplasmin ferroxidase [Topham 1970]; human ceruloplasmin form I [Ryden 1976]; blue copper oxidase [Noyer 1980]; Cp115 [Sato 1990]; Cp135 [Sato 1990]; Cp200 [Sato 1990]; hephaestin [Griffiths 2005, Vashchenko 2012]; ferroxidase [Gray 2009, Osaki 1967]; human H-chain ferritin [Bou-Abdallah 2008, Toussaint 2009]; HuHF [Binning 2009, Toussaint 2009]; human H ferritin [Binning 2009]; rHuHF (recombinant human H-chain ferritin) [Toussaint 2009]; H-chain ferritin [Zarjou 2009]; H ferritin [Masuda 2010]; rhHp [Vashchenko 2012]; ceruloplasmin [Neselioglu 2017, Cortes 2017, Stoj 2003, Osaki 1967]; ferro-O2-oxidoreductase [Osaki 1966]; serum ferroxidase [Osaki 1966]; ferro:O2 oxidoreductase [Osaki 1967]

Protein in Saccharomyces cerevisiae: yeast [De Silva 1997, Hassett 1998, Hellman 2002]; studied in [Quintanar 2004, Wang 2003, Stoj 2006, Kosman 2008, Ziegler 2010]; FET3 (P38993) [Stoj 2003]
Reaction and mechanism in Saccharomyces cerevisiae: 4 Fe(II) + 4 H+ + O2 = 4 Fe(III) + 2 H2O (iron binding site plays a major role in tuning the reduction potenzial of iron to provide a large driving force for the reaction, E185 residue provides the dominant electron transfer pathway to the T1 Cu site) [Quintanar 2004]; 4 Fe(II) + 4 H+ + O2 = 4 Fe(III) + 2 H2O (residues D283, E185, D409 provide a Fe(II) binding site that favors ferric ion thus reducing the reduction potential of the bound Fe(II). Residues E185 and D409 form part of the electron-transfer pathway from the bound Fe(II) to the proteins type I Cu(II)) [Stoj 2006]
Natural substrates and products in Saccharomyces cerevisiae: Fe2+ + H+ + O2 -> Fe3+ + H2O (iron acquisition pathway) [De Silva 1997]; Fe2+ + H+ + O2 -> Fe3+ + H2O [Hassett 1998, Hellman 2002]; 4 Fe(II) + 4 H+ + O2 -> 4 Fe(III) + 2 H2O (the enzyme is required for iron homeostasis. It also plays a major role in maintaining the cuprous/cupric redox balance) [Stoj 2003]
Substrates and products in Saccharomyces cerevisiae: catechol + Fe2+ + O2 -> ? [De Silva 1997]; Fe2+ + H+ + O2 -> Fe3+ + H2O [De Silva 1997]; L-epinephrine + Fe2+ + O2 -> ? [De Silva 1997]; Fet3p is able to catalyze effectively the incorporation of iron onto apotransferrin [De Silva 1997]; o-phenylenediamine + Fe2+ + O2 -> ? [De Silva 1997]; p-phenylenediamine + Fe2+ + O2 -> ? [De Silva 1997, Wang 2003]; hydroquinone + Fe2+ + O2 -> ? [Quintanar 2004, Wang 2003, Kosman 2008]; Fe(II) + H+ + O2 -> Fe(III) + H2O [Stoj 2006]; Fe(II) + hydroquinone + O2 -> Fe(III) + ? + H2O [Stoj 2006]; 4 Fe(II) + 4 H+ + O2 -> 4 Fe(III) + 2 H2O (similar kinetic activity towards Cu+ as substrate. The ferroxidase and cuprous oxidase activities are due to the same electron transfer site on the enzyme) [Stoj 2003]
Metals and ions in Saccharomyces cerevisiae: Cu (4 atoms per protein) [Quintanar 2004]; Fe(II) (wild-type, Km value 0.005 mM, mutant D283A, 0.019 mM, mutant E185A, 0.036 mM, mutant D409A, 0.019 mm, mutant E185A/D409A, 4 mM, respectively. The protein provides a binding site for Fe(II) that actually favors Fe(III), this coordination sphere places the bound Fe(II) in a state of entasis that can be relieved by loss of an electron. The EO of the bound Fe(II) is lowered relative to that of aqueous ferrous iron making electron transfer thermodynamically favorable. Carboxylates within this coordination sphere provide an electronic coupling pathway for the electron transfer via their H-bond network with type 1 Cu-histidine ligands thus making electron transfer kinetically efficient) [Kosman 2008]; Cu+ (multicopper oxidase) [Stoj 2003]
Inhibitors (-) in Saccharomyces cerevisiae: azide [De Silva 1997]; bathocuproinedisulfonic acid [De Silva 1997]; EDTA [De Silva 1997]; core glycosylation suppresses Fet3p nascent chain aggregation during synthesis into the endoplasmic reticulum [Ziegler 2010]
KM in Saccharomyces cerevisiae: 0.002 mM for Fe2+ [De Silva 1997, Hassett 1998]; 0.9 mM for p-phenylenediamine [De Silva 1997]; 4.15 mM for o-phenylenediamine [De Silva 1997]; 5.8 mM for L-epinephrine [De Silva 1997]; 0.0011 mM for O2 [Hassett 1998]; 0.0013 mM for O2 [Hassett 1998]; 0.0041 mM for Fe2+ [Hassett 1998]; 0.0048 mM for Fe2+ [Hassett 1998]; 3 mM for hydroquinone (wild-type, pH 6.5, 25°C) [Quintanar 2004]; 3 mM for Fe2+ (wild-type, pH 6.5, 4°C) [Quintanar 2004]; 4.6 mM for hydroquinone (mutant Y354A, pH 6.5, 25°C) [Quintanar 2004]; 4.6 mM for Fe2+ (mutant Y354A, pH 6.5, 4°C) [Quintanar 2004]; 8.2 mM for hydroquinone (mutant E185D, pH 6.5, 25°C) [Quintanar 2004]; 8.2 mM for Fe2+ (mutant E185D, pH 6.5, 4°C) [Quintanar 2004]; 12.7 mM for hydroquinone (mutant Y354F, pH 6.5, 25°C) [Quintanar 2004]; 12.7 mM for Fe2+ (mutant Y354F, pH 6.5, 4°C) [Quintanar 2004]; 14.1 mM for hydroquinone (mutant E185A, pH 6.5, 25°C) [Quintanar 2004]; 14.1 mM for Fe2+ (mutant E185A, pH 6.5, 4°C) [Quintanar 2004]; 0.0048 mM for Fe2+ (wild-type, pH 6.0) [Wang 2003]; 0.005 mM for p-phenylenediamine (mutant D278A, pH 6.0) [Wang 2003]; 0.0058 mM for Fe2+ (mutant Y354F, pH 6.0) [Wang 2003]; 0.008 mM for p-phenylenediamine (mutant Y354A, pH 6.0) [Wang 2003]; 0.0084 mM for p-phenylenediamine (wild-type, pH 6.0) [Wang 2003]; 0.0086 mM for Fe2+ (mutant E185D, pH 6.0) [Wang 2003]; 0.011 mM for Fe2+ (mutant D278A, pH 6.0) [Wang 2003]; 0.0143 mM for p-phenylenediamine (mutant Y354F, pH 6.0) [Wang 2003]; 0.017 mM for Fe2+ (mutant Y354A, pH 6.0) [Wang 2003]; 0.0228 mM for p-phenylenediamine (mutant E185D, pH 6.0) [Wang 2003]; 0.0333 mM for p-phenylenediamine (mutant E185A, pH 6.0) [Wang 2003]; 0.04 mM for Fe2+ (mutant E185A, pH 6.0) [Wang 2003]; 0.0705 mM for p-phenylenediamine (mutant E185A/Y354A, pH 6.0) [Wang 2003]; 3 mM for hydroquinone (wild-type, pH 6.0) [Wang 2003]; 3.51 mM for Fe2+ (mutant E185A/Y354A, pH 6.0) [Wang 2003]; 4.3 mM for hydroquinone (mutant D278A, pH 6.0) [Wang 2003]; 4.6 mM for hydroquinone (mutant Y354A, pH 6.0) [Wang 2003]; 8.2 mM for hydroquinone (mutant E185D, pH 6.0) [Wang 2003]; 12.7 mM for hydroquinone (mutant Y354F, pH 6.0) [Wang 2003]; 14.1 mM for hydroquinone (mutant E185A, pH 6.0) [Wang 2003]; 16.9 mM for hydroquinone (mutant E185A/Y354A, pH 6.0) [Wang 2003]; 0.0049 mM for Fe(II) (wild-type, pH 6.0) [Stoj 2006]; 0.0188 mM for Fe(II) (mutant D409A, pH 6.0) [Stoj 2006]; 0.0193 mM for Fe(II) (mutant D283A, pH 6.0) [Stoj 2006]; 0.0356 mM for Fe(II) (mutant E185A, pH 6.0) [Stoj 2006]
KM in Saccharomyces cerevisiae: 3.994 mM for Fe(II) (mutant E185A/D409A, pH 6.0) [Stoj 2006]; 18.2 mM for hydroquinone (mutant E185A, pH 6.0) [Stoj 2006]; 19.3 mM for hydroquinone (mutant D283A, pH 6.0) [Stoj 2006]; 25.5 mM for hydroquinone (wild-type, pH 6.0) [Stoj 2006]; 30.3 mM for hydroquinone (mutant D409A, pH 6.0) [Stoj 2006]; 30.5 mM for hydroquinone (mutant E185A/D409A, pH 6.0) [Stoj 2006]; 0.018 mM for hydroquinone (mutant E185A) [Kosman 2008]; 0.019 mM for hydroquinone (mutant D283A) [Kosman 2008]; 0.025 mM for hydroquinone (wild-type) [Kosman 2008]; 0.03 mM for hydroquinone (mutant D409A) [Kosman 2008]; 0.03 mM for hydroquinone (mutant E185A/D409A) [Kosman 2008]; 0.0054 mM for Fe(II) (pH 5.0, temperature not specified in the publication) [Stoj 2003]
kcat in Saccharomyces cerevisiae: 0.37 s-1 for p-phenylenediamine (mutant E185A/Y354A, pH 6.0) [Wang 2003]; 0.39 s-1 for hydroquinone (mutant E185A, pH 6.0) [Wang 2003]; 0.48 s-1 for Fe2+ (mutant E185A, pH 6.0) [Wang 2003]; 0.5 s-1 for Fe2+ (mutant D278A, pH 6.0) [Wang 2003]; 0.52 s-1 for Fe2+ (mutant E185A/Y354A, pH 6.0) [Wang 2003]; 0.52 s-1 for hydroquinone (mutant E185A/Y354A, pH 6.0) [Wang 2003]; 0.55 s-1 for Fe2+ (mutant E185D, pH 6.0) [Wang 2003]; 0.56 s-1 for Fe2+ (mutant Y354A, pH 6.0) [Wang 2003]; 0.62 s-1 for hydroquinone (mutant D278A, pH 6.0) [Wang 2003]; 0.62 s-1 for p-phenylenediamine (mutant D278A, pH 6.0) [Wang 2003]; 0.68 s-1 for Fe2+ (mutant Y354F, pH 6.0) [Wang 2003]; 0.78 s-1 for Fe2+ (wild-type, pH 6.0) [Wang 2003]; 0.85 s-1 for hydroquinone (wild-type, pH 6.0) [Wang 2003]; 0.92 s-1 for p-phenylenediamine (wild-type, pH 6.0) [Wang 2003]; 0.98 s-1 for p-phenylenediamine (mutant E185A, pH 6.0) [Wang 2003]; 1.18 s-1 for p-phenylenediamine (mutant Y354F, pH 6.0) [Wang 2003]; 1.57 s-1 for hydroquinone (mutant E185D, pH 6.0) [Wang 2003]; 1.7 s-1 for hydroquinone (mutant Y354F, pH 6.0) [Wang 2003]; 1.73 s-1 for p-phenylenediamine (mutant E185D, pH 6.0) [Wang 2003]; 4.8 s-1 for p-phenylenediamine (mutant Y354A, pH 6.0) [Wang 2003]; 7.2 s-1 for hydroquinone (mutant Y354A, pH 6.0) [Wang 2003]; 0.232 s-1 for Fe(II) (mutant E185A/D409A, pH 6.0) [Stoj 2006]; 0.405 s-1 for Fe(II) (mutant E185A, pH 6.0) [Stoj 2006]; 0.66 s-1 for Fe(II) (wild-type, pH 6.0) [Stoj 2006]; 0.805 s-1 for Fe(II) (mutant D409A, pH 6.0) [Stoj 2006]; 1.26 s-1 for Fe(II) (mutant D283A, pH 6.0) [Stoj 2006]; 1.53 s-1 for hydroquinone (mutant E185A, pH 6.0) [Stoj 2006]; 2.2 s-1 for hydroquinone (wild-type, pH 6.0) [Stoj 2006]; 2.3 s-1 for hydroquinone (mutant E185A/D409A, pH 6.0) [Stoj 2006]; 2.33 s-1 for hydroquinone (mutant D409A, pH 6.0) [Stoj 2006]; 2.81 s-1 for hydroquinone (mutant D283A, pH 6.0) [Stoj 2006]; 6.08 s-1 for Fe(II) (mutant D409A, pH 6.0) [Stoj 2006]; 1.07 s-1 for Fe(II) (pH 5.0, temperature not specified in the publication) [Stoj 2003]
Function in Saccharomyces cerevisiae: core glycosylation suppresses Fet3p nascent chain aggregation during synthesis into the endoplasmic reticulum. Fet3 protein lacking any one of the glycan units is found in an intracellular high-molecular mass species. But the missing carbohydrate is not required for native structure and biologic activity [Ziegler 2010]; physiological function (native function includes the interaction with the iron permease, Ftr1p, and wild-type high-affinity iron uptake activity. The four essential sequons are found within relatively nonpolar regions located in surface recesses and are strongly conserved among fungal Fet3 proteins) [Ziegler 2010]; physiological function (the enzyme is required for iron homeostasis. It also plays a major role in maintaining the cuprous/cupric redox balance) [Stoj 2003]
Localisation in Saccharomyces cerevisiae: membrane [De Silva 1997, Hassett 1998]; plasma membrane (outer surface) [Wang 2003]; plasma membrane (Fet3p has 11 crystallographically mapped N-linked core glycan units. Assembly of four of these units is specifically required for localization of Fet3p to the plasma membrane. Fet3 protein lacking any one of these glycan units is found in an intracellular high-molecular mass species, overview) [Ziegler 2010]
Source tissue in Saccharomyces cerevisiae: plasma [De Silva 1997, Hassett 1998, Hellman 2002]
Post-translational modification in Saccharomyces cerevisiae: glycoprotein (glycosylation occurs at N-linked Asn residues 27, 74, 88, 198, 244, 265, 292, 300, or 381, or at the putative O-linked T307 in native soluble sFet3p. Fet3p has 11 crystallographically mapped N-linked core glycan units. Assembly of four of these units is specifically required for localization of Fet3p to the plasma membrane. Core glycosylation suppresses Fet3p nascent chain aggregation during synthesis into the endoplasmic reticulum) [Ziegler 2010]
Variants in Saccharomyces cerevisiae: E185A (CD and MCD spectra similar to wild-type) [Quintanar 2004]; E185D (2.8 atoms of Cu per protein, CD and MCD spectra similar to wild-type) [Quintanar 2004]; Y354A (2.8 atoms of Cu per protein, CD and MCD spectra similar to wild-type) [Quintanar 2004]; Y354F (CD and MCD spectra similar to wild-type) [Quintanar 2004]; D278A (normal absorbance at 330 nm and 608 nm due to type 3 and type 1 copper sites, EPR spectra equivalent to wild-type, in crease in Km-value compared to wild-type) [Wang 2003]; E185A (normal absorbance at 330 nm and 608 nm due to type 3 and type 1 copper sites, EPR spectra equivalent to wild-type, in crease in Km-value compared to wild-type, inactive in support of iron uptake) [Wang 2003]; E185A/Y354A (normal absorbance at 330 nm and 608 nm due to type 3 and type 1 copper sites, EPR spectra equivalent to wild-type, in crease in Km-value compared to wild-type) [Wang 2003]; E185D (normal absorbance at 330 nm and 608 nm due to type 3 and type 1 copper sites, EPR spectra equivalent to wild-type) [Wang 2003]; Y354A (normal absorbance at 330 nm and 608 nm due to type 3 and type 1 copper sites, EPR spectra equivalent to wild-type, in crease in Km-value compared to wild-type) [Wang 2003]; Y354F (normal absorbance at 330 nm and 608 nm due to type 3 and type 1 copper sites, EPR spectra equivalent to wild-type) [Wang 2003]; D283A (wild-type reduction potential) [Stoj 2006]; D409A (increase in reduction potential by 120 mV) [Stoj 2006]; E185A (wild-type reduction potential) [Stoj 2006]; E185A/D409A (increase in reduction potential by 120 mV, complete loss of specificity for Fe(II), functions kinetically as an inefficient laccase) [Stoj 2006]; D283A (X-band cwEPR and near-uv and visible absorbance spectra quantitatively indistinguishable from wild type, 7-fold increase in Km value for Fe(II)) [Kosman 2008]; D409A (X-band cwEPR and near-uv and visible absorbance spectra quantitatively indistinguishable from wild type, 4-fold increase in Km value for Fe(II)) [Kosman 2008]; E185A (X-band cwEPR and near-uv and visible absorbance spectra quantitatively indistinguishable from wild type, 4-fold increase in Km value for Fe(II)) [Kosman 2008]; E185A/D409A (X-band cwEPR and near-uv and visible absorbance spectra quantitatively indistinguishable from wild type, 800-fold increase in Km value for Fe(II)) [Kosman 2008]; truncation of the C-terminal transmembrane domain leading to a soluble enzyme form, sFet3p, that is secreted from the cell, structure comparison with the wild-type enzyme, overview. The apparent trafficking defect observed with alanine substitution at some asparagines in sFet3p is not observed in the full-length, membrane-tethered protein [Ziegler 2010]
Variants in Saccharomyces cerevisiae: N113A (site-directed mutagenesis of a potential N-glycosylation site. The mutant shows Fe uptake and turnover altered kinetics, but steady-state localization in the plasma membrane like the wild-type enzyme) [Ziegler 2010]; N194A (site-directed mutagenesis of a potential N-glycosylation site. The mutant shows Fe uptake and turnover altered kinetics) [Ziegler 2010]; N198A (site-directed mutagenesis of a potential N-glycosylation site. The mutant shows Fe uptake and turnover altered kinetics) [Ziegler 2010]; N244A (site-directed mutagenesis of a potential N-glycosylation site) [Ziegler 2010]; N265A (site-directed mutagenesis of a potential N-glycosylation site) [Ziegler 2010]; N27A (site-directed mutagenesis of a potential N-glycosylation site) [Ziegler 2010]; N292A (site-directed mutagenesis of a potential N-glycosylation site) [Ziegler 2010]; N300A (site-directed mutagenesis of a potential N-glycosylation site) [Ziegler 2010]; N359A (site-directed mutagenesis of a potential N-glycosylation site) [Ziegler 2010]; N381A (site-directed mutagenesis of a potential N-glycosylation site) [Ziegler 2010]; N74A (site-directed mutagenesis of a potential N-glycosylation site) [Ziegler 2010]; N77A (site-directed mutagenesis of a potential N-glycosylation site. The mutant shows Fe uptake and turnover altered kinetics, but steady-state localization in the plasma membrane like the wild-type enzyme) [Ziegler 2010]; N88A (site-directed mutagenesis of a potential N-glycosylation site) [Ziegler 2010]; T307A (site-directed mutagenesis of a potential O-glycosylation site) [Ziegler 2010]
Subunits in Saccharomyces cerevisiae: monomer [De Silva 1997]
Molecular weight in Saccharomyces cerevisiae: 100000 Da (2 differentially glycosylated forms, SDS-PAGE) [De Silva 1997]; 100000-150000 Da (glycerol gradient) [De Silva 1997]; 120000 Da (2 differentially glycosylated forms, SDS-PAGE) [De Silva 1997]; 61800 Da (protein characterization) [Hassett 1998]; 72400 Da (calculated from amino acid sequence) [Hassett 1998]; 72870 Da (electrospray mass spectrometry) [Hassett 1998]; 85000 Da (SDS-PAGE) [Hassett 1998]; 85000 Da [Hellman 2002]
pH optimum in Saccharomyces cerevisiae: 5 [De Silva 1997]
pH range in Saccharomyces cerevisiae: 2-9 [De Silva 1997]
Thermal stability in Saccharomyces cerevisiae: thermal denaturation analysis for wild-type and mutant sFet3 proteins, transition temperatures of 52-74°C, overview [Ziegler 2010]

References:
[Puzynski 1966] Puzynski, S.; Kalinowski, A. Investigations of some physio-biochemical properties of ceruloplasmin in schizophrenics and in normal subjects (1966), Nature, 212, 399-400.
[Huber 1970a] Huber, C.T.; Frieden, E. Substrate activation and the kinetics of ferroxidase (1970), J. Biol. Chem., 245, 3973-3978.
[Topham 1970] Topham, R.W.; Frieden, E. Identification and purification of a non-ceruloplasmin ferroxidase of human serum (1970), J. Biol. Chem., 245, 6698-6705.
[Nakagawa 1972] Nakagawa, O. Purification and properties of crystalline human ceruloplasmin (1972), Int. J. Pept. Protein Res., 4, 385-394.
[Topham 1975] Topham, R.W.; Sung, C.S.; Morgan, F.G.; Prince, W.D.; Jones, S.H. Functional significance of the copper and lipid components of human ferroxidase-II (1975), Arch. Biochem. Biophys., 167, 129-137.
[Frieden 1976] Frieden, E.; Hsieh, H.S. Ceruloplasmin: the copper transport protein with essential oxidase activity (1976), Adv. Enzymol. Relat. Areas Mol. Biol., 44, 187-236.
[McCombs 1976] McCombs, M.L.; Bowman, B.H. Biochemical studies on human ceruloplasmin (1976), Biochim. Biophys. Acta, 434, 452-461.
[Ryden 1976] Ryden, L.; Bjoerk, I. Reinvestigation of some physicochemical and chemical properties of human ceruloplasmin (ferroxidase) (1976), Biochemistry, 15, 3411-3417.
[Noyer 1980] Noyer, M.; Dwulet, F.E.; Hao, Y.L.; Putnam, F.W. Purification and characterization of undegraded human ceruloplasmin (1980), Anal. Biochem., 102, 450-458.
[Calabrese 1981] Calabrese, L.; Malatesta, F.; Barra, D. Purification and properties of bovine caeruloplasmin (1981), Biochem. J., 199, 667-673.
[Dooley 1981] Dooley, D.M.; Cote, C.E.; Coolbaugh, T.S.; Jenkins, P.L. Characterization of bovine ceruloplasmin (1981), FEBS Lett., 131, 363-365.
[Gutteridge 1983] Gutteridge, J.M.C. Antioxidant properties of caeruloplasmin towards iron- and copper-dependent oxygen radical formation (1983), FEBS Lett., 157, 37-40.
[Disilvestro 1985] Disilvestro, R.A.; Harris, E.D. Purification and partial characterization of ceruloplasmin from chicken serum (1985), Arch. Biochem. Biophys., 241, 438-446.
[Oosthuizen 1985] Oosthuizen, M.M.J.; Nei, L.; Myburgh, J.A.; Crookes, R.L. Purification of undegraded ceruloplasmin from outdated human plasma (1985), Anal. Biochem., 146, 1-6.
[Sportelli 1985] Sportelli, L.; Desideri, A.; Campaniello, A. Isotopic effect on the kinetic of thermal denaturation of ceruloplasmin (1985), Z. Naturforsch. C, 40, 551-554.
[Topham 1986] Topham, R.W.; Jackson, M.R.; Joslin, S.A.; Walker, M.C. Studies of the ferroxidase activity of native and chemically modified xanthine oxidoreductase (1986), Biochem. J., 235, 39-44.
[Yang 1986] Yang, F.; Naylor, S.L.; Lum, J.B.; Cutshaw, S.; McCombs, J.L.; Naberhaus, K.H.; McGill, J.R.; Adrian, G.S.; Moore, C.M.; Barnett, D.R.; Bowman, B.H. Characterization, mapping, and expression of the human ceruloplasmin gene (1986), Proc. Natl. Acad. Sci. USA, 83, 3257-3261.
[Arnaud 1988] Arnaud, P.; Gianazza, E.; Miribel, L. Ceruloplasmin (1988), Methods Enzymol., 163, 441-452.
[Hilewicz-Grabska 1988] Hilewicz-Grabska, M.; Zgirski, A.; Krajewski, T.; Plonka, A. Purification and partial characterization of goose ceruloplasmin (1988), Arch. Biochem. Biophys., 260, 18-27.
[Musci 1990] Musci, G.; Carbonaro, M.; Adriani, A.; Lania, A.; Galtieri, A.; Calabrese, L. Unusual stability properties of a reptilian ceruloplasmin (1990), Arch. Biochem. Biophys., 279, 8-13.
[Sato 1990] Sato, M.; Schilsky, M.L.; Stockert, R.J.; Morell, A.G.; Sternlieb, I. Detection of multiple forms of human ceruloplasmin. A novel Mr 200,000 form (1990), J. Biol. Chem., 265, 2533-2537.
[De Silva 1997] De Silva, D.; Davis-Kaplan, S.; Fergestad, J.; Kaplan, J. Purification and characterization of Fet3 protein, a yeast homolog of ceruloplasmin (1997), J. Biol. Chem., 272, 14208-14213.
[Hassett 1998] Hassett, R.F.; Yuan, D.S.; Kosman, D.J. Spectral and kinetic properties of the Fet3 protein from Saccharomyces cerevisiae, a multinuclear copper ferroxidase enzyme (1998), J. Biol. Chem., 273, 23274-23282.
[Bielli 2001] Bielli, P.; Bellenchi, G.C.; Calabrese, L. Site-directed mutagenesis of human ceruloplasmin: production of a proteolytically stable protein and structure-activity relationships of type 1 sites (2001), J. Biol. Chem., 276, 2678-2685.
[Hellman 2002] Hellman, N.E.; Kono, S.; Mancini, G.M.; Hoogeboom, A.J.; de Jong, G.J.; Gitlin, J.D. Mechanisms of copper incorporation into human ceruloplasmin (2002), J. Biol. Chem., 277, 46632-46638.
[Vachette 2002] Vachette, P.; Dainese, E.; Vasyliev, V.B.; Di Muro, P.; Beltramini, M.; Svergun, D.I.; De Filippis, V.; Salvato, B. A key structural role for active site type 3 copper ions in human ceruloplasmin (2002), J. Biol. Chem., 277, 40823-40831.
[Quintanar 2004] Quintanar, L.; Gebhard, M.; Wang, T.P.; Kosman, D.J.; Solomon, E.I. Ferrous binding to the multicopper oxidases Saccharomyces cerevisiae Fet3p and human ceruloplasmin: Contributions to Ferroxidase Activity (2004), J. Am. Chem. Soc., 126, 6579-6589.
[Eum 2005] Eum, W.S.; Choi, H.S.; Kim, D.W.; Jang, S.H.; Choi, S.H.; Kim, S.Y.; Park, J.; Kang, J.H.; Cho, S.W.; Kwon, O.S.; Hwang, I.K.; Yoo, K.Y.; Kang, T.C.; Won, M.H.; Choi, S.Y. Production and characterization of monoclonal antibodies against human ceruloplasmin (2005), J. Biochem. Mol. Biol., 38, 71-76.
[Wang 2003] Wang, T.P.; Quintanar, L.; Severance, S.; Solomon, E.I.; Kosman, D.J. Targeted suppression of the ferroxidase and iron trafficking activities of the multicopper oxidase Fet3p from Saccharomyces cerevisiae (2003), J. Biol. Inorg. Chem., 8, 611-620.
[Griffiths 2005] Griffiths, T.A.; Mauk, A.G.; MacGillivray, R.T. Recombinant expression and functional characterization of human hephaestin: a multicopper oxidase with ferroxidase activity (2005), Biochemistry, 44, 14725-14731.
[Stoj 2006] Stoj, C.S.; Augustine, A.J.; Zeigler, L.; Solomon, E.I.; Kosman, D.J. Structural basis of the ferrous iron specificity of the yeast ferroxidase, Fet3p (2006), Biochemistry, 45, 12741-12749.
[Mak 2008] Mak, C.M.; Lam, C.W.; Tam, S. Diagnostic accuracy of serum ceruloplasmin in Wilson disease: determination of sensitivity and specificity by ROC curve analysis among ATP7B-genotyped subjects (2008), Clin. Chem., 54, 1356-1362.
[Kosman 2008] Kosman, D.J. Substrate entasis and electronic coupling elements in electron transfer from Fe in a multicopper ferroxidase (2008), Inorg. Chim. Acta, 361, 844-849.
[Sabatucci 2007] Sabatucci, A.; Vachette, P.; Vasilyev, V.B.; Beltramini, M.; Sokolov, A.; Pulina, M.; Salvato, B.; Angelucci, C.B.; Maccarrone, M.; Cozzani, I.; Dainese, E. Structural characterization of the ceruloplasmin:lactoferrin complex in solution (2007), J. Mol. Biol., 371, 1038-1046.
[Boll 2008] Boll, M.C.; Alcaraz-Zubeldia, M.; Montes, S.; Rios, C. Free copper, ferroxidase and SOD1 activities, lipid peroxidation and NO(x) content in the CSF. A different marker profile in four neurodegenerative diseases (2008), Neurochem. Res., 33, 1717-1723.
[Ece 2007] Ece, A.; Kelekci, S.; Hekimoglu, A.; Kocamaz, H.; Balik, H.; Yolbas, I.; Erel, O. Neutrophil activation, protein oxidation and ceruloplasmin levels in children with Henoch-Schoenlein purpura (2007), Pediatr. Nephrol., 22, 1151-1157.
[Gundogdu 2007] Gundogdu, M.; Kaya, H.; Gulcin, I.; Erdem, F.; Cayir, K.; Keles, M.; Yilmaz, A. Oxidase activity of ceruloplasmin and some acute phase reactant and trace element concentrations in serum of patients with chronic lymphocytic leukemia (2007), Scott. Med. J., 52, 24-27.
[Gray 2009] Gray, L.W.; Kidane, T.Z.; Nguyen, A.; Akagi, S.; Petrasek, K.; Chu, Y.L.; Cabrera, A.; Kantardjieff, K.; Mason, A.Z.; Linder, M.C. Copper proteins and ferroxidases in human plasma and that of wild-type and ceruloplasmin knockout mice (2009), Biochem. J., 419, 237-245.
[Bou-Abdallah 2008] Bou-Abdallah, F.; Zhao, G.; Biasiotto, G.; Poli, M.; Arosio, P.; Chasteen, N.D. Facilitated diffusion of iron(II) and dioxygen substrates into human H-chain ferritin. A fluorescence and absorbance study employing the ferroxidase center substitution Y34W (2008), J. Am. Chem. Soc., 130, 17801-17811.
[Binning 2009] Binning, R.C.; Bacelo, D.E. Computational modeling of the dizinc-ferroxidase complex of human H ferritin: direct comparison of the density functional theory calculated and experimental structures (2009), J. Biol. Inorg. Chem., 14, 1199-1208.
[Toussaint 2009] Toussaint, L.; Cuypers, M.G.; Bertrand, L.; Hue, L.; Romao, C.V.; Saraiva, L.M.; Teixeira, M.; Meyer-Klaucke, W.; Feiters, M.C.; Crichton, R.R. Comparative Fe and Zn K-edge X-ray absorption spectroscopic study of the ferroxidase centres of human H-chain ferritin and bacterioferritin from Desulfovibrio desulfuricans (2009), J. Biol. Inorg. Chem., 14, 35-49.
[Zarjou 2009] Zarjou, A.; Jeney, V.; Arosio, P.; Poli, M.; Zavaczki, E.; Balla, G.; Balla, J. Ferritin-Ferroxidase Activity: A Potent Inhibitor of Osteogenesis (2009), J. Bone Miner. Res., 25, 164-172.
[Masuda 2010] Masuda, T.; Goto, F.; Yoshihara, T.; Mikami, B. The universal mechanism for iron translocation to the ferroxidase site in ferritin, which is mediated by the well conserved transit site (2010), Biochem. Biophys. Res. Commun., 400, 94-99.
[Ziegler 2010] Ziegler, L.; Terzulli, A.; Sedlak, E.; Kosman, D.J. Core glycan in the yeast multicopper ferroxidase, Fet3p: a case study of N-linked glycosylation, protein maturation, and stability (2010), Protein Sci., 19, 1739-1750.
[Vashchenko 2012] Vashchenko, G.; Macgillivray, R.T. Functional role of the putative iron ligands in the ferroxidase activity of recombinant human hephaestin (2012), J. Biol. Inorg. Chem., 17, 1187-1195.
[Neselioglu 2017] Neselioglu, S.; Ergin, M.; Erel, O. A new kinetic, automated assay to determine the ferroxidase activity of ceruloplasmin (2017), Anal. Sci., 33, 1339-1344 .
[Cortes 2017] Cortes, L.; Roberts, B.R.; Wedd, A.G.; Xiao, Z. Molecular aspects of a robust assay for ferroxidase function of ceruloplasmin (2017), Inorg. Chem., 56, 5275-5284 .
[Stoj 2003] Stoj, C.; Kosman, D.J. Cuprous oxidase activity of yeast Fet3p and human ceruloplasmin implication for function (2003), FEBS Lett., 554, 422-426 .
[Osaki 1966] Osaki, S. Kinetic studies of ferrous ion oxidation with crystalline human ferroxidase (ceruloplasmin) (1966), J. Biol. Chem., 241, 5053-5059 .
[Osaki 1967] Osaki, S.; Walaas, O. Kinetic studies of ferrous ion oxidation with crystalline human ferroxidase. II. Rate constants at various steps and formation of a possible enzyme-substrate complex (1967), J. Biol. Chem., 242(11), 2653-2657 .